Deleted entry
EC 2.4.1.89
Class: Transferases > Glycosyltransferases > Hexosyltransferases

## Comment
  Deleted entry: galactosylglucosaminylgalactosylglucosylceramide alpha-L-fucosyltransferase. Now included with EC 2.4.1.69, type 1 galactoside alpha-(1,2)-fucosyltransferase

## History
  EC 2.4.1.89 created 1976, deleted 1984
